MNXR193952: cytochrome-c oxidase

Reaction: 4 PMF (MNXM01) [side 1] + 4 H(+) (MNXM1) [side 2] + O2 (MNXM735438) [side 1] + 4 a reduced plastocyanin (MNXM9034) [side 2] = 4 PMF (MNXM01) [side 2] + 4 an oxidized plastocyanin (MNXM8977) [side 2] + 2 H2O (WATER) [side 1]
Mass and charge balanced. Transport between compartments.
EC numbers: 7.1.1.9 (cytochrome-c oxidase)

The same reaction in each source database:
- MetaCyc RXN1YI0-22: dioxygen [outside] + 8 H+ [outside] + 4 a reduced plastocyanin [inside] => 4 H+ [inside] + 2 H2O [outside] + 4 an oxidized plastocyanin [inside]
